EC 2.4.3.4: beta-galactoside alpha-2,3-sialyltransferase

Reaction catalysed:
- a beta-D-galactosyl-(1->3)-N-acetyl-alpha-D-galactosaminyl derivative + CMP-N-acetyl-beta-neuraminate = an N-acetyl-alpha-neuraminyl-(2->3)-beta-D-galactosyl-(1->3)-N-acetyl-alpha-D-galactosaminyl derivative + CMP + H(+)
Comments:
- The acceptor is Galbeta-(1->3)-GalNAc-R, where R is H, a threonine or serine residue in a glycoprotein, or a glycolipid.
- Lactose can also act as acceptor.
- May be identical with EC 2.4.3.2.
- Formerly EC 2.4.99.4.
Class: Transferases (EC 2.-.-.-) > Glycosyltransferases (EC 2.4.-.-) > Sialyltransferases (EC 2.4.3.-)
Rhea reactions: a beta-D-galactosyl-(1->3)-N-acetyl-alpha-D-galactosaminyl derivative + CMP-N-acetyl-beta-neuraminate = an N-acetyl-alpha-neuraminyl-(2->3)-beta-D-galactosyl-(1->3)-N-acetyl-alpha-D-galactosaminyl derivative + CMP + H(+) (RHEA:21616)
Pathways recorded on its proteins:
- Protein modification; protein glycosylation (13)
- Glycolipid biosynthesis (11)

Swiss-Prot proteins (13 in 6 organisms):
- Gallus gallus (Chicken): ST3GAL1 (Q11200)
- Homo sapiens (Human): ST3GAL1 (Q11201), ST3GAL2 (Q16842), ST3GAL4 (Q11206)
- Mus musculus (Mouse): St3gal1 (P54751), St3gal2 (Q11204), St3gal4 (Q91Y74)
- Pan troglodytes (Chimpanzee): ST3GAL1 (Q6KB59), ST3GAL2 (Q6KB58), ST3GAL4 (P61130)
- Rattus norvegicus (Rat): St3gal2 (Q11205), St3gal4 (P61131)
- Sus scrofa (Pig): ST3GAL1 (Q02745)
